Variant: PIGO deficiency
KEGG variant 84720v1, Homo sapiens
Type: Loss of function
Gene: PIGO  GPI ethanolamine phosphate transferase 3, catalytic subunit isoform 1

Variations:
  mutations; OmimVar: 614730

Networks:
  GPI-anchor biosynthesis (nt06018)

Diseases:
  Hyperphosphatasia with mental retardation syndrome (H01488)

References:
  Krawitz PM et al. Mutations in PIGO, a member of the GPI-anchor-synthesis pathway, cause hyperphosphatasia with mental retardation. Am J Hum Genet 91:146-51 (2012) doi:10.1016/j.ajhg.2012.05.004
